homeodomain interacting protein kinase 4
Class: enzyme
Family: HIPK subfamily
Genes: human HIPK4; mouse Hipk4; rat Hipk4

Ligands:
1. AZ137 (inhibitor, inhibition, selective; pEC50 7.1; human)
2. AZ137 (inhibitor, inhibition, selective; pIC50 8.0; human)